EC 6.3.5.2: GMP synthase (glutamine-hydrolyzing) (part 1 of 2)

Other names: GMP synthetase (glutamine-hydrolyzing)
Class: Ligases (EC 6.-.-.-) > Forming carbon-nitrogen bonds (EC 6.3.-.-) > Carbon--nitrogen ligases with glutamine as amido-N-donor (EC 6.3.5.-)
Reaction catalysed:
- XMP + L-glutamine + ATP + H2O = GMP + L-glutamate + AMP + diphosphate + 2 H(+)
Rhea reactions: XMP + L-glutamine + ATP + H2O = GMP + L-glutamate + AMP + diphosphate + 2 H(+) (RHEA:11680)
Comments:
- Involved in the de novo biosynthesis of guanosine nucleotides.
- An N-terminal glutaminase domain binds L-glutamine and generates ammonia, which is transferred by a substrate-protective tunnel to the ATP-pyrophosphatase domain.
- The enzyme can catalyze the second reaction alone in the presence of ammonia.
- Formerly EC 6.3.4.1.
Cofactors recorded on its proteins: Mg(2+) (21)
Pathways recorded on its proteins:
- Purine metabolism; GMP biosynthesis; GMP from XMP (L-Gln route) (663)

Swiss-Prot proteins (663 in 636 organisms):
- Acetivibrio thermocellus (strain ATCC 27405 / DSM 1237 / JCM 9322 / NBRC 103400 / NCIMB 10682 / NRRL B-4536 / VPI 7372) (Clostridium thermocellum): guaA (A3DCD4)
- Acinetobacter baylyi (strain ATCC 33305 / BD413 / ADP1): guaA (Q6FFN2)
- Actinobacillus pleuropneumoniae serotype 3 (strain JL03): guaA (B0BUF0)
- Actinobacillus pleuropneumoniae serotype 5b (strain L20): guaA (A3MZV8)
- Actinobacillus pleuropneumoniae serotype 7 (strain AP76): guaA (B3H120)
- Actinobacillus succinogenes (strain ATCC 55618 / DSM 22257 / CCUG 43843 / 130Z): guaA (A6VMR9)
- Aeromonas hydrophila subsp. hydrophila (strain ATCC 7966 / DSM 30187 / BCRC 13018 / CCUG 14551 / JCM 1027 / KCTC 2358 / NCIMB 9240 / NCTC 8049): guaA (A0KJS0)
- Aeromonas salmonicida (strain A449): guaA (A4SM23)
- Aeropyrum pernix (strain ATCC 700893 / DSM 11879 / JCM 9820 / NBRC 100138 / K1): guaA (Q9Y933)
- Afipia carboxidovorans (strain ATCC 49405 / DSM 1227 / KCTC 32145 / OM5) (Oligotropha carboxidovorans): guaA (B6JHM4)
- Agathobacter rectalis (strain ATCC 33656 / DSM 3377 / JCM 17463 / KCTC 5835 / VPI 0990) (Eubacterium rectale): guaA (C4ZCQ4)
- Agrobacterium fabrum (strain C58 / ATCC 33970) (Agrobacterium tumefaciens (strain C58)): guaA (Q8UIL2)
- Albidiferax ferrireducens (strain ATCC BAA-621 / DSM 15236 / T118) (Rhodoferax ferrireducens): guaA (Q21W48)
- Alcanivorax borkumensis (strain ATCC 700651 / DSM 11573 / NCIMB 13689 / SK2): guaA (Q0VNF0)
- Aliarcobacter butzleri (strain RM4018) (Arcobacter butzleri): guaA (A8ETA7)
- Aliivibrio fischeri (strain ATCC 700601 / ES114) (Vibrio fischeri): guaA (Q5E763)
- Aliivibrio fischeri (strain MJ11) (Vibrio fischeri): guaA (B5FAY1)
- Aliivibrio salmonicida (strain LFI1238) (Vibrio salmonicida (strain LFI1238)): guaA (B6EGZ6)
- Alkalilimnicola ehrlichii (strain ATCC BAA-1101 / DSM 17681 / MLHE-1): guaA (Q0A9W8)
- Alkaliphilus metalliredigens (strain QYMF): guaA (A6TLR3)
- Alteromonas mediterranea (strain DSM 17117 / CIP 110805 / LMG 28347 / Deep ecotype): guaA (B4RV80)
- Anaplasma marginale (strain Florida): guaA (B9KH18)
- Anaplasma marginale (strain St. Maries): guaA (Q5P9L5)
- Aquifex aeolicus (strain VF5): guaA (O66601)
- Archaeoglobus fulgidus (strain ATCC 49558 / DSM 4304 / JCM 9628 / NBRC 100126 / VC-16): guaAA (O28949), guaAB (O29986)
- Aromatoleum aromaticum (strain DSM 19018 / LMG 30748 / EbN1) (Azoarcus sp. (strain EbN1)): guaA (Q5NYE5)
- Aspergillus fumigatus (strain ATCC MYA-4609 / CBS 101355 / FGSC A1100 / Af293) (Neosartorya fumigata): gua1 (Q4WFT3)
- Aspergillus nidulans (strain FGSC A4 / ATCC 38163 / CBS 112.46 / NRRL 194 / M139) (Emericella nidulans): gua1 (Q5B1L4)
- Aspergillus oryzae (strain ATCC 42149 / RIB 40) (Yellow koji mold): gua1 (Q2UFN0)
- Azoarcus olearius: guaA (A1K5U3)
- Bacillus anthracis: guaA (Q81VE0)
- Bacillus anthracis (strain A0248): guaA (C3PBL1)
- Bacillus anthracis (strain CDC 684 / NRRL 3495): guaA (C3L508)
- Bacillus cereus (strain 03BB102): guaA (C1EUB4)
- Bacillus cereus (strain AH820): guaA (B7JM61)
- Bacillus cereus (strain ATCC 10987 / NRS 248): guaA (Q73ER7)
- Bacillus cereus (strain ATCC 14579 / DSM 31 / CCUG 7414 / JCM 2152 / NBRC 15305 / NCIMB 9373 / NCTC 2599 / NRRL B-3711): guaA (Q81IS3)
- Bacillus cereus (strain B4264): guaA (B7H4Q8)
- Bacillus cereus (strain G9842): guaA (B7IUT1)
- Bacillus cereus (strain ZK / E33L): guaA (Q63GV4)
- Bacillus cytotoxicus (strain DSM 22905 / CIP 110041 / 391-98 / NVH 391-98): guaA (A7GKG1)
- Bacillus licheniformis (strain ATCC 14580 / DSM 13 / JCM 2505 / CCUG 7422 / NBRC 12200 / NCIMB 9375 / NCTC 10341 / NRRL NRS-1264 / Gibson 46): guaA (Q65MU0)
- Bacillus mycoides (strain KBAB4) (Bacillus weihenstephanensis): guaA (A9VQG9)
- Bacillus pumilus (strain SAFR-032): guaA (A8FAH5)
- Bacillus subtilis (strain 168): guaA (P29727)
- Bacillus thuringiensis (strain Al Hakam): guaA (A0R8W7)
- Bacillus thuringiensis subsp. konkukian (strain 97-27): guaA (Q6HPC6)
- Bacillus velezensis (strain DSM 23117 / BGSC 10A6 / LMG 26770 / FZB42) (Bacillus amyloliquefaciens subsp. plantarum): guaA (A7Z235)
- Bacteroides fragilis (strain ATCC 25285 / DSM 2151 / CCUG 4856 / JCM 11019 / LMG 10263 / NCTC 9343 / Onslow / VPI 2553 / EN-2): guaA (Q5LGV6)
- Bacteroides fragilis (strain YCH46): guaA (Q64XQ7)
- Bacteroides thetaiotaomicron (strain ATCC 29148 / DSM 2079 / JCM 5827 / CCUG 10774 / NCTC 10582 / VPI-5482 / E50): guaA1 (Q89ZV6), guaA2 (Q8A525)
- Bartonella bacilliformis (strain ATCC 35685 / KC583 / Herrer 020/F12,63): guaA (A1URR0)
- Bartonella henselae (strain ATCC 49882 / DSM 28221 / CCUG 30454 / Houston 1) (Rochalimaea henselae): guaA (Q6G5J3)
- Bartonella quintana (strain Toulouse) (Rochalimaea quintana): guaA (Q6G197)
- Baumannia cicadellinicola subsp. Homalodisca coagulata: guaA (Q1LSJ1)
- Bdellovibrio bacteriovorus (strain ATCC 15356 / DSM 50701 / NCIMB 9529 / HD100): guaA (Q6MLD2)
- Bifidobacterium longum (strain NCC 2705): guaA (Q8G5P4)
- Blochmanniella floridana: guaA (Q7VRS2)
- Blochmanniella pennsylvanica (strain BPEN): guaA (Q492E5)
- Bordetella avium (strain 197N): guaA (Q2L1U0)
- Bordetella bronchiseptica (strain ATCC BAA-588 / NCTC 13252 / RB50) (Alcaligenes bronchisepticus): guaA (Q7WK13)
- Bordetella parapertussis (strain 12822 / ATCC BAA-587 / NCTC 13253): guaA (Q7WAV6)
- Bordetella pertussis (strain Tohama I / ATCC BAA-589 / NCTC 13251): guaA (Q7VVM4)
- Bordetella petrii (strain ATCC BAA-461 / DSM 12804 / CCUG 43448 / CIP 107267 / Se-1111R): guaA (A9IKK0)
- Borrelia garinii subsp. bavariensis (strain ATCC BAA-2496 / DSM 23469 / PBi) (Borreliella bavariensis): guaA (Q6ASN4)
- Borreliella burgdorferi (strain ATCC 35210 / DSM 4680 / CIP 102532 / B31) (Borrelia burgdorferi): guaA (P0CL64)
- Borreliella burgdorferi (strain N40) (Borrelia burgdorferi): guaA (E4QHI6)
- Brachyspira hyodysenteriae (strain ATCC 49526 / WA1): guaA (C0QYF1)
- Bradyrhizobium diazoefficiens (strain JCM 10833 / BCRC 13528 / IAM 13628 / NBRC 14792 / USDA 110): guaA (Q89N53)
- Bradyrhizobium sp. (strain ORS 278): guaA (A4YSU1)
- Brucella abortus (strain 2308): guaA (Q2YK38)
- Brucella abortus (strain S19): guaA (B2SBN5)
- Brucella abortus biovar 1 (strain 9-941): guaA (Q577H0)
- Brucella canis (strain ATCC 23365 / NCTC 10854 / RM-666): guaA (A9MEB0)
- Brucella melitensis biotype 1 (strain ATCC 23456 / CCUG 17765 / NCTC 10094 / 16M): guaA (Q8YBL2)
- Brucella melitensis biotype 2 (strain ATCC 23457): guaA (C0RKS9)
- Brucella ovis (strain ATCC 25840 / 63/290 / NCTC 10512): guaA (A5VU71)
- Brucella suis (strain ATCC 23445 / NCTC 10510): guaA (A9WY54)
- Brucella suis biovar 1 (strain 1330): guaA (Q8FWT4)
- Burkholderia ambifaria (strain ATCC BAA-244 / DSM 16087 / CCUG 44356 / LMG 19182 / AMMD) (Burkholderia cepacia (strain AMMD)): guaA (Q0BE45)
- Burkholderia ambifaria (strain MC40-6): guaA (B1YS44)
- Burkholderia cenocepacia (strain ATCC BAA-245 / DSM 16553 / LMG 16656 / NCTC 13227 / J2315 / CF5610) (Burkholderia cepacia (strain J2315)): guaA (B4EC68)
- Burkholderia cenocepacia (strain HI2424): guaA (A0K8B3)
- Burkholderia lata (strain ATCC 17760 / DSM 23089 / LMG 22485 / NCIMB 9086 / R18194 / 383): guaA (Q39F73)
- Burkholderia mallei (strain ATCC 23344): guaA (Q62JF6)
- Burkholderia mallei (strain NCTC 10229): guaA (A2SBA7)
- Burkholderia mallei (strain NCTC 10247): guaA (A3MKQ7)
- Burkholderia mallei (strain SAVP1): guaA (A1V534)
- Burkholderia multivorans (strain ATCC 17616 / 249): guaA (A9AIP4)
- Burkholderia orbicola (strain AU 1054): guaA (Q1BHF2)
- Burkholderia orbicola (strain MC0-3): guaA (B1JUC0)
- Burkholderia pseudomallei (strain 1106a): guaA (A3NWJ3)
- Burkholderia pseudomallei (strain 1710b): guaA (Q3JR65)
- Burkholderia pseudomallei (strain 668): guaA (A3NAR3)
- Burkholderia pseudomallei (strain K96243): guaA (Q63T42)
- Burkholderia vietnamiensis (strain G4 / LMG 22486) (Burkholderia cepacia (strain R1808)): guaA (A4JF45)
- Caenorhabditis elegans: gmps-1 (Q09580)
- Caldanaerobacter subterraneus subsp. tengcongensis (strain DSM 15242 / JCM 11007 / NBRC 100824 / MB4) (Thermoanaerobacter tengcongensis): guaA (Q8RC63)
- Caldicellulosiruptor bescii (strain ATCC BAA-1888 / DSM 6725 / KCTC 15123 / Z-1320) (Anaerocellum thermophilum): guaA (B9MS76)
- Caldicellulosiruptor saccharolyticus (strain ATCC 43494 / DSM 8903 / Tp8T 6331): guaA (A4XKX8)
- Campylobacter fetus subsp. fetus (strain 82-40): guaA (A0RQD7)
- Campylobacter hominis (strain ATCC BAA-381 / DSM 21671 / CCUG 45161 / LMG 19568 / NCTC 13146 / CH001A): guaA (A7I131)
- Campylobacter jejuni (strain RM1221): guaA (Q5HTL3)
- Campylobacter jejuni subsp. doylei (strain ATCC BAA-1458 / RM4099 / 269.97): guaA (A7H2D2)
- Campylobacter jejuni subsp. jejuni serotype O:2 (strain ATCC 700819 / NCTC 11168): guaA (Q9PN49)
- Campylobacter jejuni subsp. jejuni serotype O:23/36 (strain 81-176): guaA (A1W0N3)
- Campylobacter jejuni subsp. jejuni serotype O:6 (strain 81116 / NCTC 11828): guaA (A8FMV3)
- Campylobacter lari (strain RM2100 / D67 / ATCC BAA-1060): guaA (B9KFL4)
- Candida albicans (strain SC5314 / ATCC MYA-2876) (Yeast): GUA1 (Q5APF2)
- Candida glabrata (strain ATCC 2001 / BCRC 20586 / JCM 3761 / NBRC 0622 / NRRL Y-65 / CBS 138) (Yeast) (Nakaseomyces glabratus): GUA1 (Q6FUF3)
- Carboxydothermus hydrogenoformans (strain ATCC BAA-161 / DSM 6008 / Z-2901): guaA (Q3AD70)
- Caulobacter vibrioides (strain ATCC 19089 / CIP 103742 / CB 15) (Caulobacter crescentus): guaA (Q9A7U9)
- Caulobacter vibrioides (strain NA1000 / CB15N) (Caulobacter crescentus): guaA (B8GVI7)
- Cellvibrio japonicus (strain Ueda107) (Pseudomonas fluorescens subsp. cellulosa): guaA (B3PIG3)
- Cereibacter sphaeroides (strain ATCC 17023 / DSM 158 / JCM 6121 / CCUG 31486 / LMG 2827 / NBRC 12203 / NCIMB 8253 / ATH 2.4.1.) (Rhodobacter sphaeroides): guaA (Q3J210)
- Cereibacter sphaeroides (strain ATCC 17025 / ATH 2.4.3) (Rhodobacter sphaeroides): guaA (A4WTP4)
- Cereibacter sphaeroides (strain ATCC 17029 / ATH 2.4.9) (Rhodobacter sphaeroides): guaA (A3PK79)
- Cereibacter sphaeroides (strain KD131 / KCTC 12085) (Rhodobacter sphaeroides): guaA (B9KT27)
- Chlamydia caviae (strain ATCC VR-813 / DSM 19441 / 03DC25 / GPIC) (Chlamydophila caviae): guaA (Q822V6)
- Chlamydia felis (strain Fe/C-56) (Chlamydophila felis): guaA (Q254T8)
- Chlamydia muridarum (strain MoPn / Nigg): guaA (Q9PKM3)
- Chlamydia pneumoniae (Chlamydophila pneumoniae): guaA (Q9Z913)
- Chlorobaculum tepidum (strain ATCC 49652 / DSM 12025 / NBRC 103806 / TLS) (Chlorobium tepidum): guaA (Q8KFZ5)
- Chlorobium chlorochromatii (strain CaD3): guaA (Q3AT13)
- Chlorobium limicola (strain DSM 245 / NBRC 103803 / 6330): guaA (B3EEV3)
- Chlorobium luteolum (strain DSM 273 / BCRC 81028 / 2530) (Pelodictyon luteolum): guaA (Q3B1J3)
- Chlorobium phaeobacteroides (strain BS1): guaA (B3ELI1)
- Chlorobium phaeobacteroides (strain DSM 266 / SMG 266 / 2430): guaA (A1BD85)
- Chlorobium phaeovibrioides (strain DSM 265 / 1930) (Prosthecochloris vibrioformis (strain DSM 265)): guaA (A4SGJ0)
- Chloroherpeton thalassium (strain ATCC 35110 / GB-78): guaA (B3QYF4)
- Christiangramia forsetii (strain DSM 17595 / CGMCC 1.15422 / KT0803) (Gramella forsetii): guaA (A0M3J8)
- Chromobacterium violaceum (strain ATCC 12472 / DSM 30191 / JCM 1249 / CCUG 213 / NBRC 12614 / NCIMB 9131 / NCTC 9757 / MK): guaA (Q7NSG1)
- Citrobacter koseri (strain ATCC BAA-895 / CDC 4225-83 / SGSC4696): guaA (A8AD80)
- Clostridioides difficile (strain 630) (Peptoclostridium difficile): guaA (Q18CT8)
- Clostridium acetobutylicum (strain ATCC 824 / DSM 792 / JCM 1419 / IAM 19013 / LMG 5710 / NBRC 13948 / NRRL B-527 / VKM B-1787 / 2291 / W): guaA (Q97FM9)
- Clostridium beijerinckii (strain ATCC 51743 / NCIMB 8052) (Clostridium acetobutylicum): guaA (A6LQ90)
- Clostridium botulinum (strain 657 / Type Ba4): guaA (C3KUC5)
- Clostridium botulinum (strain ATCC 19397 / Type A): guaA (A7FYP0)
- Clostridium botulinum (strain Alaska E43 / Type E3): guaA (B2UZ05)
- Clostridium botulinum (strain Eklund 17B / Type B): guaA (B2TIX3)
- Clostridium botulinum (strain Hall / ATCC 3502 / NCTC 13319 / Type A): guaA (A5I720)
- Clostridium botulinum (strain Kyoto / Type A2): guaA (C1FLV2)
- Clostridium botulinum (strain Langeland / NCTC 10281 / Type F): guaA (A7GIN0)
- Clostridium botulinum (strain Loch Maree / Type A3): guaA (B1L1J7)
- Clostridium botulinum (strain Okra / Type B1): guaA (B1IFD1)
- Clostridium kluyveri (strain ATCC 8527 / DSM 555 / NBRC 12016 / NCIMB 10680 / K1): guaA (A5N5D9)
- Clostridium kluyveri (strain NBRC 12016): guaA (B9DYY7)
- Clostridium novyi (strain NT): guaA (A0Q2S8)
- Clostridium perfringens (strain 13 / Type A): guaA (Q8XI46)
- Clostridium tetani (strain Massachusetts / E88): guaA (Q891G7)
- Colwellia psychrerythraea (strain 34H / ATCC BAA-681) (Vibrio psychroerythus): guaA (Q47WD1)
- Corynebacterium ammoniagenes (Brevibacterium ammoniagenes): guaA (O52831)
- Corynebacterium diphtheriae (strain ATCC 700971 / NCTC 13129 / Biotype gravis): guaA (P60499)
- Corynebacterium efficiens (strain DSM 44549 / YS-314 / AJ 12310 / JCM 11189 / NBRC 100395): guaA (Q8FRZ3)
- Corynebacterium glutamicum (strain ATCC 13032 / DSM 20300 / JCM 1318 / BCRC 11384 / CCUG 27702 / LMG 3730 / NBRC 12168 / NCIMB 10025 / NRRL B-2784 / 534): guaA (Q8NSR1)
- Corynebacterium glutamicum (strain R): guaA (A4QBV0)
- Corynebacterium jeikeium (strain K411): guaA (Q4JTG0)
- Coxiella burnetii (strain CbuG_Q212) (Coxiella burnetii (strain Q212)): guaA (B6IZE2)
- Coxiella burnetii (strain CbuK_Q154) (Coxiella burnetii (strain Q154)): guaA (B6J7Z4)
- Coxiella burnetii (strain Dugway 5J108-111): guaA (A9KGD5)
- Coxiella burnetii (strain RSA 331 / Henzerling II): guaA (A9N8L6)
- Coxiella burnetii (strain RSA 493 / Nine Mile phase I): guaA (Q83BZ6)
- Crocosphaera subtropica (strain ATCC 51142 / BH68) (Cyanothece sp. (strain ATCC 51142)): guaA (B1WY30)
- Cronobacter sakazakii (strain ATCC BAA-894) (Enterobacter sakazakii): guaA (A7MGU1)
- Cryptococcus deneoformans (strain JEC21 / ATCC MYA-565) (Cryptococcus neoformans var. neoformans serotype D): GUA1 (Q5K9E9)
- Cryptococcus neoformans (strain H99 / ATCC 208821 / CBS 10515 / FGSC 9487) (Cryptococcus neoformans var. grubii serotype A): GUA1 (J9VUY6)
- Cupriavidus metallidurans (strain ATCC 43123 / DSM 2839 / NBRC 102507 / CH34) (Ralstonia metallidurans): guaA (Q1LND0)
- Cupriavidus necator (strain ATCC 17699 / DSM 428 / KCTC 22496 / NCIMB 10442 / H16 / Stanier 337) (Ralstonia eutropha): guaA (Q0KA43)
- Cupriavidus pinatubonensis (strain JMP 134 / LMG 1197) (Cupriavidus necator (strain JMP 134)): guaA (Q470G4)
- Cupriavidus taiwanensis (strain DSM 17343 / BCRC 17206 / CCUG 44338 / CIP 107171 / LMG 19424 / R1) (Ralstonia taiwanensis (strain LMG 19424)): guaA (B3R290)
- Cutibacterium acnes (strain DSM 16379 / KPA171202) (Propionibacterium acnes): guaA (Q6A6X1)
- Cytophaga hutchinsonii (strain ATCC 33406 / DSM 1761 / CIP 103989 / NBRC 15051 / NCIMB 9469 / D465): guaA (Q11WK3)
- Debaryomyces hansenii (strain ATCC 36239 / CBS 767 / BCRC 21394 / JCM 1990 / NBRC 0083 / IGC 2968) (Yeast) (Torulaspora hansenii): GUA1 (Q6BLS3)
- Dechloromonas aromatica (strain RCB): guaA (Q47DK8)
- Dehalococcoides mccartyi (strain ATCC BAA-2266 / KCTC 15142 / 195) (Dehalococcoides ethenogenes (strain 195)): guaA (Q3Z886)
- Dehalococcoides mccartyi (strain CBDB1): guaA (Q3ZXH7)
- Deinococcus deserti (strain DSM 17065 / CIP 109153 / LMG 22923 / VCD115): guaA (C1D0M2)
- Deinococcus geothermalis (strain DSM 11300 / CIP 105573 / AG-3a): guaA (Q1J0T4)
- Deinococcus radiodurans (strain ATCC 13939 / DSM 20539 / JCM 16871 / CCUG 27074 / LMG 4051 / NBRC 15346 / NCIMB 9279 / VKM B-1422 / R1): guaA (Q9RT91)
- Desulfotalea psychrophila (strain LSv54 / DSM 12343): guaA (Q6APU2)
- Dictyostelium discoideum (Social amoeba): guaA (P32073)
- Dinoroseobacter shibae (strain DSM 16493 / NCIMB 14021 / DFL 12): guaA (A8LKW5)
- Ectopseudomonas mendocina (strain ymp) (Pseudomonas mendocina): guaA (A4XY17)
- Edwardsiella ictaluri (strain 93-146): guaA (C5BER5)
- Ehrlichia canis (strain Jake): guaA (Q3YT30)
- Ehrlichia chaffeensis (strain ATCC CRL-10679 / Arkansas): guaA (Q2GHY2)
- Ehrlichia ruminantium (strain Gardel): guaA (Q5FF75)
- Ehrlichia ruminantium (strain Welgevonden): guaA (Q5HCA2)
- Elusimicrobium minutum (strain Pei191): guaA (B2KCS8)
- Enterobacter sp. (strain 638): guaA (A4WD82)
- Enterococcus faecalis (strain ATCC 700802 / V583): guaA (Q839J8)
- Eremothecium gossypii (strain ATCC 10895 / CBS 109.51 / FGSC 9923 / NRRL Y-1056) (Yeast) (Ashbya gossypii): GUA1 (Q756B7)
- Escherichia coli (strain 55989 / EAEC): guaA (B7LCP7)
- Escherichia coli (strain ATCC 8739 / DSM 1576 / NBRC 3972 / NCIMB 8545 / WDCM 00012 / Crooks): guaA (B1IWF4)
- Escherichia coli (strain K12 / DH10B): guaA (B1XAY2)
- Escherichia coli (strain K12 / MC4100 / BW2952): guaA (C4ZX82)
- Escherichia coli (strain K12): guaA (P04079)
- Escherichia coli (strain SE11): guaA (B6I579)
- Escherichia coli (strain SMS-3-5 / SECEC): guaA (B1LNF9)
- Escherichia coli (strain UTI89 / UPEC): guaA (Q1R8M9)
- Escherichia coli O127:H6 (strain E2348/69 / EPEC): guaA (B7UGU5)
- Escherichia coli O139:H28 (strain E24377A / ETEC): guaA (A7ZPV1)
- Escherichia coli O157:H7: guaA (P64295)
- Escherichia coli O157:H7 (strain EC4115 / EHEC): guaA (B5Z0X6)
- Escherichia coli O17:K52:H18 (strain UMN026 / ExPEC): guaA (B7N691)
- Escherichia coli O1:K1 / APEC: guaA (A1AE43)
- Escherichia coli O45:K1 (strain S88 / ExPEC): guaA (B7MHY8)
- Escherichia coli O6:H1 (strain CFT073 / ATCC 700928 / UPEC): guaA (P64294)
- Escherichia coli O6:K15:H31 (strain 536 / UPEC): guaA (Q0TEY1)
- Escherichia coli O7:K1 (strain IAI39 / ExPEC): guaA (B7NQV3)
- Escherichia coli O8 (strain IAI1): guaA (B7M7L1)
- Escherichia coli O81 (strain ED1a): guaA (B7MYD5)
- Escherichia coli O9:H4 (strain HS): guaA (A8A313)
- Escherichia fergusonii (strain ATCC 35469 / DSM 13698 / CCUG 18766 / IAM 14443 / JCM 21226 / LMG 7866 / NBRC 102419 / NCTC 12128 / CDC 0568-73): guaA (B7LKD4)
- Exiguobacterium artemiae (strain DSM 17290 / CCUG 55495 / CIP 109462 / JCM 13490 / 255-15) (Exiguobacterium sibiricum): guaA (B1YIZ1)
- Finegoldia magna (strain ATCC 29328 / DSM 20472 / WAL 2508) (Peptostreptococcus magnus): guaA (B0S0S7)
- Flavobacterium johnsoniae (strain ATCC 17061 / DSM 2064 / JCM 8514 / BCRC 14874 / CCUG 350202 / NBRC 14942 / NCIMB 11054 / UW101) (Cytophaga johnsonae): guaA (A5FHB4)
- Flavobacterium psychrophilum (strain ATCC 49511 / DSM 21280 / CIP 103535 / JIP02/86): guaA (A6H0T6)
- Francisella philomiragia subsp. philomiragia (strain ATCC 25017 / CCUG 19701 / FSC 153 / O#319-036): guaA (B0U0B2)
- Francisella tularensis subsp. holarctica (strain FTNF002-00 / FTA): guaA (A7NCA3)
- Francisella tularensis subsp. holarctica (strain LVS): guaA (Q2A3D4)
- Francisella tularensis subsp. holarctica (strain OSU18): guaA (Q0BLV0)
- Francisella tularensis subsp. mediasiatica (strain FSC147): guaA (B2SGK4)
- Francisella tularensis subsp. novicida (strain ATCC 15482 / CCUG 33449 / U112): guaA (A0Q6C0)
- Francisella tularensis subsp. tularensis (strain FSC 198): guaA (Q14HJ0)
- Francisella tularensis subsp. tularensis (strain SCHU S4 / Schu 4): guaA (Q5NG38)
- Francisella tularensis subsp. tularensis (strain WY96-3418): guaA (A4IXW6)
- Fructilactobacillus sanfranciscensis (Lactobacillus sanfranciscensis): guaA (P83540)
- Fusobacterium nucleatum subsp. nucleatum (strain ATCC 25586 / DSM 15643 / BCRC 10681 / CIP 101130 / JCM 8532 / KCTC 2640 / LMG 13131 / VPI 4355): guaA (Q8RDR4)
- Gemmatimonas aurantiaca (strain DSM 14586 / JCM 11422 / NBRC 100505 / T-27): guaA (C1A3W7)
- Geobacillus kaustophilus (strain HTA426): guaA (Q5L3E1)
- Geobacter metallireducens (strain ATCC 53774 / DSM 7210 / GS-15): guaA (Q39TA7)
- Geobacter sulfurreducens (strain ATCC 51573 / DSM 12127 / PCA): guaA (P60500)
- Geotalea daltonii (strain DSM 22248 / JCM 15807 / FRC-32) (Geobacter daltonii): guaA (B9M9G4)
- Gibberella zeae (strain ATCC MYA-4620 / CBS 123657 / FGSC 9075 / NRRL 31084 / PH-1) (Wheat head blight fungus) (Fusarium graminearum): GUA1 (Q4HXF0)
- Gillisella ampelina (strain ATCC BAA-846 / DSM 112012 / S4) (Agrobacterium vitis): guaA (B9JZA3)
- Glaesserella parasuis serovar 5 (strain SH0165) (Haemophilus parasuis): guaA (B8F3T2)
- Gloeobacter violaceus (strain ATCC 29082 / PCC 7421): guaA (Q7NHC2)
- Gloeothece citriformis (strain PCC 7424) (Cyanothece sp. (strain PCC 7424)): guaA (B7K8T7)
- Gluconobacter oxydans (strain 621H) (Gluconobacter suboxydans): guaA (Q5FPL0)
- Haemophilus ducreyi (strain 35000HP / ATCC 700724): guaA (Q7VLE9)
- Haemophilus influenzae (strain 86-028NP): guaA (Q4QNW4)
- Haemophilus influenzae (strain ATCC 51907 / DSM 11121 / KW20 / Rd): guaA (P44335)
- Haemophilus influenzae (strain PittEE): guaA (A5UAR3)
- Haemophilus influenzae (strain PittGG): guaA (A5UG27)
- Hahella chejuensis (strain KCTC 2396): guaA (Q2SCJ3)
- Halalkalibacterium halodurans (strain ATCC BAA-125 / DSM 18197 / FERM 7344 / JCM 9153 / C-125) (Bacillus halodurans): guaA (Q9KF78)
- Haloarcula marismortui (strain ATCC 43049 / DSM 3752 / JCM 8966 / VKM B-1809) (Halobacterium marismortui): guaAA (Q5V1K0), guaAB (Q5UX56)
- Halobacterium salinarum (strain ATCC 29341 / DSM 671 / R1): guaAB (B0R6G1)
- Halobacterium salinarum (strain ATCC 700922 / JCM 11081 / NRC-1) (Halobacterium halobium): guaAA (Q9HSH4), guaAB (Q9HP33)
- Haloquadratum walsbyi (strain DSM 16790 / HBSQ001): guaAA (Q18KM8)
- Halorubrum lacusprofundi (strain ATCC 49239 / DSM 5036 / JCM 8891 / ACAM 34): guaAB (B9LTX1)
- Halothermothrix orenii (strain H 168 / OCM 544 / DSM 9562): guaA (B8D0Z5)
- Hamiltonella defensa subsp. Acyrthosiphon pisum (strain 5AT): guaA (C4K7H1)
- Helicobacter acinonychis (strain Sheeba): guaA (Q17YH9)
- Helicobacter hepaticus (strain ATCC 51449 / 3B1): guaA (Q7VG78)
- Helicobacter pylori (strain ATCC 700392 / 26695) (Campylobacter pylori): guaA (O25165)
- Helicobacter pylori (strain DSM 105292 / G27): guaA (B5Z842)
- Helicobacter pylori (strain HPAG1): guaA (Q1CSM2)
- Helicobacter pylori (strain J99 / ATCC 700824) (Campylobacter pylori J99): guaA (Q9ZKG4)
- Helicobacter pylori (strain P12): guaA (B6JMN5)
- Helicobacter pylori (strain Shi470): guaA (B2UUF1)
- Heliobacterium modesticaldum (strain ATCC 51547 / Ice1): guaA (B0TI09)
- Herminiimonas arsenicoxydans: guaA (A4G4U7)
- Histophilus somni (strain 129Pt) (Haemophilus somnus): guaA (Q0I2D2)
- Histophilus somni (strain 2336) (Haemophilus somnus): guaA (B0USI5)
- Homo sapiens (Human): GMPS (P49915)
- Hydrogenovibrio crunogenus (strain DSM 25203 / XCL-2) (Thiomicrospira crunogena): guaA (Q31F66)
- Idiomarina loihiensis (strain ATCC BAA-735 / DSM 15497 / L2-TR): guaA (Q5QWW5)
- Ignicoccus hospitalis (strain KIN4/I / DSM 18386 / JCM 14125): guaAA (A8AC69)
- Janthinobacterium sp. (strain Marseille) (Minibacterium massiliensis): guaA (A6SZM5)
- Klebsiella pneumoniae subsp. pneumoniae (strain ATCC 700721 / MGH 78578): guaA (A6TCC2)
- Klebsiella variicola (strain 342) (Klebsiella pneumoniae): guaA (B5XNM4)
- Kluyveromyces lactis (strain ATCC 8585 / CBS 2359 / DSM 70799 / NBRC 1267 / NRRL Y-1140 / WM37) (Yeast) (Candida sphaerica): GUA1 (Q6CU71)
- Lachnospira eligens (strain ATCC 27750 / DSM 3376 / VPI C15-48 / C15-B4) (Eubacterium eligens): guaA (C4Z3X1)
- Lacticaseibacillus casei (strain BL23) (Lactobacillus casei): guaA (B3W952)
- Lacticaseibacillus paracasei (strain ATCC 334 / BCRC 17002 / CCUG 31169 / CIP 107868 / KCTC 3260 / NRRL B-441) (Lactobacillus paracasei): guaA (Q036Y5)
- Lacticaseibacillus rhamnosus (Lactobacillus rhamnosus): guaA (O85192)
- Lactiplantibacillus plantarum (strain ATCC BAA-793 / NCIMB 8826 / WCFS1) (Lactobacillus plantarum): guaA (Q88Y74)
- Lactobacillus acidophilus (strain ATCC 700396 / NCK56 / N2 / NCFM): guaA (Q5FMD6)
- Lactobacillus delbrueckii subsp. bulgaricus (strain ATCC 11842 / DSM 20081 / BCRC 10696 / JCM 1002 / NBRC 13953 / NCIMB 11778 / NCTC 12712 / WDCM 00102 / Lb 14): guaA (Q1GBU7)
- Lactobacillus delbrueckii subsp. bulgaricus (strain ATCC BAA-365 / Lb-18): guaA (Q04CA4)
- Lactobacillus gasseri (strain ATCC 33323 / DSM 20243 / BCRC 14619 / CIP 102991 / JCM 1131 / KCTC 3163 / NCIMB 11718 / NCTC 13722 / AM63): guaA (Q046I2)
- Lactobacillus johnsonii (strain CNCM I-12250 / La1 / NCC 533): guaA (Q74LF7)
- Lactococcus lactis subsp. cremoris (strain MG1363): guaA (Q9Z6H4)
- Lactococcus lactis subsp. cremoris (strain SK11): guaA (Q02Y87)
- Lactococcus lactis subsp. lactis (strain IL1403) (Streptococcus lactis): guaA (Q9CFJ0)
- Latilactobacillus sakei subsp. sakei (strain 23K) (Lactobacillus sakei subsp. sakei): guaA (Q38ZE1)
- Legionella pneumophila (strain Corby): guaA (A5ICM2)
- Legionella pneumophila (strain Lens): guaA (Q5WVX4)
- Legionella pneumophila (strain Paris): guaA (Q5X4I9)
- Legionella pneumophila subsp. pneumophila (strain Philadelphia 1 / ATCC 33152 / DSM 7513): guaA (Q5ZUS0)
- Leifsonia xyli subsp. xyli (strain CTCB07): guaA (Q6AD51)
- Leptospira interrogans serogroup Icterohaemorrhagiae serovar Lai (strain 56601): guaA (Q8F4F4)
- Leptospira interrogans serogroup Icterohaemorrhagiae serovar copenhageni (strain Fiocruz L1-130): guaA (Q72RB7)
- Ligilactobacillus salivarius (strain UCC118) (Lactobacillus salivarius): guaA (Q1WRY8)
- Limosilactobacillus reuteri (strain DSM 20016) (Lactobacillus reuteri): guaA (A5VLY3)
- Limosilactobacillus reuteri subsp. reuteri (strain JCM 1112) (Lactobacillus reuteri): guaA (B2G994)
- Listeria innocua serovar 6a (strain ATCC BAA-680 / CLIP 11262): guaA (Q92CU0)
- Listeria monocytogenes serotype 4b (strain F2365): guaA (Q720X7)
- Listeria monocytogenes serovar 1/2a (strain ATCC BAA-679 / EGD-e): guaA (Q8Y822)
- Listeria welshimeri serovar 6b (strain ATCC 35897 / DSM 20650 / CCUG 15529 / CIP 8149 / NCTC 11857 / SLCC 5334 / V8): guaA (A0AHK7)
- Macrococcoides caseolyticum (strain JCSC5402) (Macrococcus caseolyticus): guaA (B9E8Y0)
- Malacoplasma penetrans (strain HF-2) (Mycoplasma penetrans): guaA (Q8EWS9)
- Mannheimia succiniciproducens (strain KCTC 0769BP / MBEL55E): guaA (Q65UI1)
- Maridesulfovibrio salexigens (strain ATCC 14822 / DSM 2638 / NCIMB 8403 / VKM B-1763) (Desulfovibrio salexigens): guaA (C6BSD8)
- Marinobacter nauticus (strain ATCC 700491 / DSM 11845 / VT8) (Marinobacter aquaeolei): guaA (A1U1E2)
